# Apulose-4-phosphate transketolase subunit A (gene APTA, UniProt A6KXB4, HMDBP13125); also called Apulose-4-phosphate transketolase N-terminal subunit

Organism: Phocaeicola vulgatus ATCC 8482
EC: 2.2.1.13
Specific function: Involved in catabolism of D-apiose. Catalyzes the transfer of the glycolaldehyde group from apulose-4-phosphate to D-glyceraldehyde 3-phosphate, generating dihydroxyacetone phosphate and D-xylulose-5-phosphate.
Domains: Transketolase_N (PF00456)

## Pathways
Biosynthesis of amino acids (map01230); Biosynthesis of secondary metabolites (map01110); Carbon metabolism (map01200); Microbial metabolism in diverse environments (map01120); Pentose phosphate pathway (map00030)

## Gene Ontology
Biological process: carbohydrate metabolic process
Molecular function: transferase activity

## References
PMID 17579514, PMID 29867142